Putative ginsenoside biosynthesis pathway
Transcriptome analysis reveals ginsenosides biosynthetic genes, microRNAs and simple sequence repeats in Panax ginseng C. A. Meyer. Chunfang Li, et al. BMC Genomics. 2013;14:245-245. PMC3637502, F1

Putative ginsenoside biosynthesis pathway. Candidate genes identified in this study are shown in bold. Acetyl-CoA acetyltransferase (AACT), HMG-CoA synthase (HMGS), HMG-CoA reductase (HMGR), mevalonate kinase (MVK), phosphomevalonate kinase (PMK), mevalonate diphosphate decarboxylase (MVD), isopentenyl diphosphate isomerase (IDI), geranylgeranyl pyrophosphate synthase (GPS), farnesyl diphosphate synthase (FPS), squalene synthase (SS), squalene epoxidase (SE), amyrin synthase (AS), dammarendiol synthase (DS), UDP glycosyltransferase (UGT) and cytochrome P450 (CYP450).
